# Sulfathalidine
KEGG compound C07659
Also called: Phthalylsulfathiazole; 2-[[[4-[(2-Thiazolylamino)sulfonyl]phenyl]amino]carbonyl]benzoic acid

## Properties
Formula: C17H13N3O5S2
Exact mass: 403.0297
Mol weight: 403.44

## Classification
Prodrugs [br08324.html]

## Comment
Same as: D02440

## Cross-references
CAS: 85-73-4
PubChem: 9861
NIKKAJI: J4.923I
